UPR–lipid droplet crosstalk in flavivirus replication
Flavivirus-Induced ER Stress and Unfolded Protein Response: A Central Hub Linking Lipid Droplet Remodeling and Viral Replication. Imaan Muhammad, et al. Viruses. 2026 May;18(5). PMC13211393, F7

UPR–lipid droplet crosstalk in flavivirus replication. Flavivirus infection induces ER stress and activates the unfolded protein response (UPR), including PERK, IRE1, and ATF6 pathways. UPR signaling promotes lipogenesis and lipid droplet (LD) biogenesis through transcriptional programs involving XBP1s and ATF4, which induce key lipid metabolic enzymes such as DGAT1/2, SCD1, FASN, and ACC, as well as SREBP1 and PPARγ. LDs originate from the ER through neutral lipid accumulation and budding processes regulated by seipin and FIT proteins. LDs form membrane contact sites (MCSs) with the ER, mediated by VAP-A/B, Rab18, DGAT2, and SNARE proteins, enabling lipid exchange and replication compartment formation. Flaviviruses exploit LDs as platforms for virion assembly, lipid supply, and immune modulation, while also remodeling LD dynamics through lipolysis and redistribution. LDs reciprocally regulate ER stress by buffering lipids and proteotoxic stress. In ZIKV infection, excessive lipid consumption leads to LD depletion, mitochondrial dysfunction, and cell death, contributing to tissue-specific pathology

Possible Homo sapiens genes, matched automatically to the figure's text: XBP1, ATF6, ATF4, FASN, DGAT2, FITM2, SNX14, RAB18, PLIN3, MIGA2, PLIN1, MFN2, PLIN5
